4-bis(2-chloroethyl)aminobenzaldehyde
Homo sapiens, Comparative Toxicogenomics Database, MeSH C012214

Interactions in context:
- [Curcumin binds to 4-bis(2-chloroethyl)aminobenzaldehyde] which results in decreased expression of BCL2 protein (PMID 33617879)
- [Curcumin binds to 4-bis(2-chloroethyl)aminobenzaldehyde] which results in increased cleavage of CASP3 protein (PMID 33617879)
- [Curcumin binds to 4-bis(2-chloroethyl)aminobenzaldehyde] which results in increased expression of CYCS protein (PMID 33617879)
- [Curcumin binds to 4-bis(2-chloroethyl)aminobenzaldehyde] inhibits the reaction [HCK protein binds to Adenosine Triphosphate] (PMID 33617879)
- [Curcumin binds to 4-bis(2-chloroethyl)aminobenzaldehyde] which binds to and results in decreased phosphorylation of and results in decreased activity of HCK protein (PMID 33617879)
- [Curcumin binds to 4-bis(2-chloroethyl)aminobenzaldehyde] which results in decreased activity of SRC protein (PMID 33617879)

Effects on cell and tissue processes:
- [Curcumin binds to 4-bis(2-chloroethyl)aminobenzaldehyde] which results in increased negative regulation of cell migration, in Mammary Glands, Human, Cell Line, Tumor (PMID 33617879)
- [Curcumin binds to 4-bis(2-chloroethyl)aminobenzaldehyde] which results in increased negative regulation of cell population proliferation, in Mammary Glands, Human, Cell Line, Tumor (PMID 33617879)
- [Curcumin binds to 4-bis(2-chloroethyl)aminobenzaldehyde] which results in increased negative regulation of cell population proliferation, in HT29 Cells (PMID 33617879)
- [Curcumin binds to 4-bis(2-chloroethyl)aminobenzaldehyde] inhibits the reaction [TNF protein results in increased positive regulation of ERK1 and ERK2 cascade], in Mammary Glands, Human, Cell Line, Tumor (PMID 33617879)
- [Curcumin binds to 4-bis(2-chloroethyl)aminobenzaldehyde] inhibits the reaction [[TNF protein results in increased positive regulation of ERK1 and ERK2 cascade] which results in increased positive regulation of protein import into nucleus], in Mammary Glands, Human, Cell Line, Tumor (PMID 33617879)
- [Curcumin binds to 4-bis(2-chloroethyl)aminobenzaldehyde] which results in decreased protein autophosphorylation, in Cell-Free System (PMID 33617879)
- [[Curcumin binds to 4-bis(2-chloroethyl)aminobenzaldehyde] which results in decreased protein autophosphorylation] which results in decreased phosphorylation of HCK protein, in Cell-Free System (PMID 33617879)
- [[Curcumin binds to 4-bis(2-chloroethyl)aminobenzaldehyde] which results in decreased protein autophosphorylation] which results in decreased phosphorylation of SRC protein, in Cell-Free System (PMID 33617879)
